Reaction: 5,6,7,8-tetrahydrosarcinapterin + formyl-methanofuran b = 5-Formyl-5,6,7,8-tetrahydromethanopterin + methanofuran
Not balanced or not checked.
Compounds:
- 5,6,7,8-tetrahydrosarcinapterin (MNXM1462; chebi:59924), C35H48N7O19P, charge -4, SMILES C[C@@H]1NC2=C(N[C@H]1[C@@H](C)NC1=CC=C(C[C@H](O)[C@H](O)[C@H](O)CO[C@H]3O[C@H](COP(=O)([O-])O[C@@H](CCC(=O)[O-])C(=O)N[C@@H](CCC(=O)[O-])C(=O)[O-])[C@@H](O)[C@H]3O)C=C1)C(=O)NC(N)=N2
- formyl-methanofuran b (MNXM7361; metacycM:CPD-17232), C30H37N5O12, charge -2, SMILES [NH3+][C@@H](CCC(=O)N[C@@H](CCC(=O)N[C@@H](CCC(=O)NCCC1=CC=C(OCC2=COC(CNC=O)=C2)C=C1)C(=O)[O-])C(=O)[O-])C(=O)[O-]
- 5-Formyl-5,6,7,8-tetrahydromethanopterin (MNXM162740; keggC:C01274), C31H45N6O17P, charge 0, SMILES C[C@@H]1NC2=C(C(=O)NC(N)=N2)N(C=O)[C@H]1[C@@H](C)NC1=CC=C(C[C@H](O)[C@H](O)[C@H](O)CO[C@H]2O[C@H](COP(=O)(O)O[C@@H](CCC(=O)O)C(=O)O)[C@@H](O)[C@H]2O)C=C1
- methanofuran (MNXM162764; chebi:58151), C34H40N4O15, charge -4, SMILES [NH3+]CC1=CC(COC2=CC=C(CCNC(=O)CC[C@H](NC(=O)CC[C@H](NC(=O)CC[C@H](C(=O)[O-])[C@@H](CCC(=O)[O-])C(=O)[O-])C(=O)[O-])C(=O)[O-])C=C2)=CO1

The same reaction in each source database:
- BiGG: Methanofuran b + Formyltetrahydrosarcinapterin = H+ + Tetrahydrosarcinapterin + Formylmethanofuran b

Names: FMFTSPFT b

Source identifiers: BiGG FMFTSPFT_b
MetaNetX MNXR153591
